TM1030 regulon
Thermotoga petrophila RKU-1, RegPrecise 3

Biological process: Multidrug resistance
Regulator family: TetR
Regulator locus tag: Tpet_1720
Regulog: TM1030 - Thermotogales
Regulator type: Transcription factor
Regulation mode: repressor
Size: 3 genes in 1 operons
Method: comparative genomics reconstruction; positions are relative to the first gene's start codon

Regulated operons:
Operon TM1028-TM1029-TM1030
  Site: ATTTGACTGACCAGTCAATC at -34 (score 7.1)
  TM1028 (Tpet_1722): Predicted ABC transport system, ATP-binding protein
  TM1029 (Tpet_1721): Predicted ABC transport system, permease protein
  TM1030 (Tpet_1720): Predicted multidrug resistance transcription regulator, TetR family
